Organism: papillomavirus
Source: PhosphoSitePlus regulatory sites

Modified sites with a known effect (1):
- T156 phosphorylation: SSRTRREtQL_____ | function: molecular association, regulation | protein binding: 14-3-3 sigma (induced); 14-3-3 zeta (induced); 14-3-3 gamma (induced) | PMID 36775199

Protein: E6
UniProt: P03126
